Caption: Working model of COP1 and UVR8 function in the UV-B photoregulatory pathway. Left panel: under white light (WL), active photoreceptors partially inhibit COP1, which balances the response by repressing light signalling through degradation of HY5, HYH and other positive regulators of photomorphogenesis. A portion of UVR8 is constitutively associated with chromatin, for example, at the HY5 promoter region. A yet unidentified protein X represses HY5 transcription, possibly through keeping UVR8 inactive. Right panel: under supplementary UV-B (WL+UV-B), the specific perception by a UV-B photoreceptor (PR) results in rapid UVR8–COP1 interaction. This interaction is very closely linked to the UV-B PR function and confers UV-B-specific function to COP1, changing its substrate specificity away from HY5/HYH and functionally related proteins towards repressor protein X. Degradation of X then allows UVR8-mediated activation of genes, including HY5, that confers UV acclimation and protection.
Paper: Interaction of COP1 and UVR8 regulates UV-B-induced photomorphogenesis and stress acclimation in Arabidopsis. Jean-Jacques Favory, et al. EMBO J. 2009 Mar 4;28(5):591-601. PMC2657586, F8
Pathway figure: Working model of COP1 and UVR8 function in the UV-B photoregulatory pathway
